MNXR104659: Trans-2-decenoyl-ACP isomerase

Reaction: Cis-dec-3-enoyl-[acyl-carrier protein] (n-C10:1) = Trans-Dec-2-enoyl-[acyl-carrier protein]
Not balanced or not checked.
Compounds:
- Cis-dec-3-enoyl-[acyl-carrier protein] (n-C10:1) (MNXM7186; biggM:cdec3eACP), C21H37N2O8PS*, charge -1, SMILES [*]OP(=O)([O-])OCC(C)(C)C(O)C(=O)NCCC(=O)NCCSC(=O)CC=CCCCCCC
- Trans-Dec-2-enoyl-[acyl-carrier protein] (MNXM733432; biggM:tdec2eACP), C21H37N2O8PS*, charge -1, SMILES [*]OP(=O)([O-])OCC(C)(C)C(O)C(=O)NCCC(=O)NCCSC(=O)C=CCCCCCCC

The same reaction in each source database:
- BiGG T2DECAI (Trans-2-decenoyl-ACP isomerase): Cis-dec-3-enoyl-[acyl-carrier protein] (n-C10:1) = Trans-Dec-2-enoyl-[acyl-carrier protein]
